Methacrylyl-CoA (cpd02187) in ModelSEED biochemistry

formula C25H36N7O17P3S, charge -4, mass 832.0; SMILES C=C(C)C(=O)SCCNC(=O)CCNC(=O)[C@H](O)C(C)(C)COP(=O)([O-])OP(=O)([O-])OC[C@H]1O[C@@H](n2cnc3c(N)ncnc32)[C@H](O)[C@@H]1OP(=O)([O-])[O-]; InChIKey NPALUEYCDZWBOV-NDZSKPAWSA-J

Synonyms: (2E)-2-methylpropenoyl-CoA; 2-Methylprop-2-enoyl-CoA; 2-methylprop-2-enoyl-CoA; 2-methylprop-2-enoyl-CoA(4-); 3'-phosphonatoadenosine 5'-{3-[(3R)-3-hydroxy-2,2-dimethyl-4-{[3-({2-[(2-methylprop-2-enoyl)sulfanyl]ethyl}amino)-3-oxopropyl]amino}-4-oxobutyl] diphosphate}; M_Methylacrylyl_CoA; Methylacrylyl-CoA; methacrylyl-coenzyme A

KEGG C03460; MetaCyc METHACRYLYL-COA; ChEBI 62500; BiGG 2mp2coa

Formed in:
- O2 + 2 Isobutyryl-CoA => 2 H2O + 2 Methacrylyl-CoA (rxn01923, EC 1.3.99.2)
- Isobutyryl-CoA + A <=> Methacrylyl-CoA + AH2 (rxn14277, EC 1.3.8.1, 1.3.99.-)
- (S)-3-Hydroxy-2-methylpropionyl-CoA <=> H2O + Methacrylyl-CoA (rxn20198, EC 4.2.1.17)
- Methacrylyl-CoA [inside] <=> Methacrylyl-CoA [outside] (rxn32689)
- Isobutyryl-CoA + Sulfur-Acceptors <=> 2 H+ + Methacrylyl-CoA + Donor-H2 (rxn49993)
- H+ + Isobutyryl-CoA + oxidized [electron-transfer flavoprotein] <=> Methacrylyl-CoA + Reduced electron-transferring flavoprotein (rxn51865)
- Isobutyryl-CoA + ETF-Oxidized <=> Methacrylyl-CoA + ETF-Reduced (rxn57265)
Consumed in:
- FADH2 + Methacrylyl-CoA => FAD + Isobutyryl-CoA (rxn01924, EC 1.3.8.-)
- H2O + Methacrylyl-CoA <=> (S)-3-Hydroxyisobutyryl-CoA (rxn02949, EC 4.2.1.17)
- H2O + Methacrylyl-CoA <=> 3-Hydroxyisobutyryl-CoA (rxn11152, EC 4.2.1.17)
- H2O + GSH + Methacrylyl-CoA => CoA + H+ + 2-(glutathion-S-yl)-2-carboxypropane (rxn42454)